S 312
Rattus norvegicus, Comparative Toxicogenomics Database, MeSH C059447

Effects on cell and tissue processes:
- S 312 inhibits the reaction [Elapid Venoms results in increased apoptotic process], in Brain, Neurons, Cells, Cultured (PMID 23370290)
